Vinorelbine Action Pathway
Source: PathBank, through Pathway Commons. Organism: Homo sapiens.
Genes (4): ABCB1, ABCC1, ABCC2, CYP3A4
Small molecules (1): vinorelbine
The pairs below are inferred automatically from reactions and complexes. Any citations are for those, not for the pair itself.

Binary relations derived from the pathway's reactions:
- vinorelbine is consumed under control of CYP3A4.
- Each of ABCB1, ABCC1, ABCC2 controls transport of the chemical vinorelbine.